Automatic matches of the figure's words to Homo sapiens gene names (unchecked): TYK2, JAK1, 108348016, IFNAR2, IFNAR1, EFS

Caption: Role of Slfn2 in type I IFN signaling. Shown is a schematic representation of a proposed mechanism by which Slfn2 controls expression of ISGs.
Paper: Slfn2 Regulates Type I Interferon Responses by Modulating the NF-κB Pathway. Mariafausta Fischietti, et al. Mol Cell Biol. 2018 Aug 15;38(16):e00053-18. PMC6066750, FIG 7
Pathway figure: Role of Slfn2 in type I IFN signaling
